Kinetic measurements of one enzymatic reaction
Bacillus brevis: aspartate transaminase (EC 2.6.1.1). Source: Purification and properties of the aromatic amino acid aminotransferase from gramicidin S-producing Bacillus brevis (PMID 2440856).
  forward direction; pH 8; Km(L-Tryptophan) 0.0025 M, concentration(2-Oxoglutarate) 0.05 M
Bacillus brevis: branched-chain-amino-acid transaminase (EC 2.6.1.42). Source: Purification and properties of the aromatic amino acid aminotransferase from gramicidin S-producing Bacillus brevis (PMID 2440856).
  forward direction; pH 8; concentration(2-Oxoglutarate) 0.05 M, Km(L-Tryptophan) 0.0022 M
Bacillus brevis: aromatic-amino-acid transaminase (EC 2.6.1.57). Source: Purification and properties of the aromatic amino acid aminotransferase from gramicidin S-producing Bacillus brevis (PMID 2440856).
  forward direction; pH 8; concentration(2-Oxoglutarate) 0.05 M, Km(L-Tryptophan) 0.00021 M, Vmax 0.0008667 katal g^-1
Methanococcus aeolicus: branched-chain-amino-acid transaminase (EC 2.6.1.42), ilvE (A6UWA0). Source: Characterization of amino acid aminotransferases of Methanococcus aeolicus (PMID 1729242).
  forward direction; pH 7.5, 37 °C; concentration(2-Oxoglutarate) 0.0005 to 0.005 M, Vmax 3.833e-06 katal g^-1, concentration(L-Tryptophan) 0.0002 to 0.005 M, Km(L-Tryptophan) 0.0028 M
  forward direction; pH 7.5, 37 °C; concentration(2-Oxoglutarate) 0.0001 to 0.001 M, Km(2-Oxoglutarate) 0.0001 M, concentration(L-Tryptophan) 0.002 to 0.01 M, Vmax 8.334e-07 katal g^-1
Methanococcus aeolicus: aromatic-amino-acid transaminase (EC 2.6.1.57). Source: Characterization of amino acid aminotransferases of Methanococcus aeolicus (PMID 1729242).
  forward direction; pH 7.5, 37 °C; concentration(L-Tryptophan) 0.0002 to 0.002 M, Vmax 3.167e-05 katal g^-1, concentration(2-Oxoglutarate) 0.005 M, Km(L-Tryptophan) 0.001 M
  forward direction; pH 7.5, 37 °C; Km(2-Oxoglutarate) 0.0018 M, concentration(2-Oxoglutarate) 0.0002 to 0.001 M, Vmax 3.833e-05 katal g^-1, concentration(L-Tryptophan) 0.002 M
  forward direction; pH 7.5, 37 °C; concentration(2-Oxoglutarate) 0.005 M, concentration(L-Tryptophan) 0.0002 to 0.002 M, Vmax 4.667e-06 katal g^-1, Km(L-Tryptophan) 0.0019 M
  forward direction; pH 7.5, 37 °C; Km(2-Oxoglutarate) 0.0046 M, concentration(L-Tryptophan) 0.002 M, concentration(2-Oxoglutarate) 0.0002 to 0.001 M, Vmax 9.167e-06 katal g^-1
Rattus norvegicus: tryptophan transaminase (EC 2.6.1.27), Tat (P04694). Source: Isolation and characterization of active N-terminal truncated apo- and holoenzyme of mammalian liver tyrosine aminotransferase (PMID 1682164).
  forward direction; tissue liver; cofactor Pyridoxal phosphate; recombinant; pH 7.3, 37 °C; kcat 300 ± 50 s^-1, Km(L-Tryptophan) 0.05 ± 0.005 M
Saccharomyces cerevisiae: aromatic-amino-acid transaminase (EC 2.6.1.57), ARO8 (P53090). Source: Tryptophan degradation in Saccharomyces cerevisiae: characterization of two aromatic aminotransferases (PMID 6763508).
  forward direction; cofactor Pyridoxal phosphate
Thermococcus litoralis: tryptophan transaminase (EC 2.6.1.27), OCC_04737 (Q9UWK8). Source: Characterization of aromatic aminotransferases from the hyperthermophilic archaeon Thermococcus litoralis (PMID 8125113).
  forward direction; pH 7.6, 78 °C; concentration(2-Oxoglutarate) 0.0047 M, Km(L-Tryptophan) 0.00147 M, kcat/Km(L-Tryptophan) 4.07e+04 M^-1 s^-1
Thermococcus litoralis: tryptophan transaminase (EC 2.6.1.27), OCC_04335 (Q9UWK9). Source: Characterization of aromatic aminotransferases from the hyperthermophilic archaeon Thermococcus litoralis (PMID 8125113).
  forward direction; pH 7.6, 78 °C; kcat/Km(L-Tryptophan) 1.57e+05 M^-1 s^-1, Km(L-Tryptophan) 0.00462 M, concentration(2-Oxoglutarate) 0.0047 M
Thermotoga maritima: histidinol-phosphate transaminase (EC 2.6.1.9), hisC (Q9X0D0). Source: Structural studies of the catalytic reaction pathway of a hyperthermophilic histidinol-phosphate aminotransferase (PMID 15007066).
  forward direction; recombinant; pH 8, 20 °C; Km(L-Tryptophan) 0.0034 M, kcat 0.01417 s^-1, concentration(unknown compound) 6.7e-06 M, concentration(L-Tryptophan) 0 to 0.03 M
Trypanosoma cruzi: tyrosine transaminase (EC 2.6.1.5), P33447. Source: Purification and partial structural and kinetic characterization of tyrosine aminotransferase from epimastigotes of Trypanosoma cruzi (PMID 8100416).
  forward direction; tissue epimastigote; pH 7, 37 °C; concentration(Pyruvate) 0.006 M, Vmax 0.001222 ± 6e-05 katal g^-1, Km(L-Tryptophan) 0.0267 ± 0.0014 M

Reaction: L-Tryptophan + 2-Oxoglutarate <-> L-Glutamate + Indolepyruvate (SABIO-RK)